Organism: Homo sapiens
Source: PhosphoSitePlus regulatory sites

Modified sites with a known effect (1):
- S183 phosphorylation: PPTQKPPsPPMSGKG | function: protein stabilization | process: carcinogenesis, induced; cell motility, induced; cytoskeletal reorganization | PMID 37042842

Protein: ABI2 (abl interactor 2)
Protein type: Adaptor/scaffold; Motility/polarity/chemotaxis
UniProt: Q9NYB9
